Caption: Schematic of the main interactions of glucose fatty acid oxidation. The FFA enters the cell through FATP 1 and 6, is converted to FFA-CoA in the cytosol, then it moves to the mitochondria through CPT I and II and acylcarnitine translocase. Inside the mitochondria, the acyl-CoA is transformed into acetyl-CoA to enter the Krebs cycle. Glucose enters the cell through the GLUT transporters and is converted to glucose-6-phosphate (glucose-6-P) in the cytosol. Glucose-6-P is converted to pyruvate and enters the mitochondria. Pyruvate is transformed into acetyl-CoA to enter the Krebs cycle. The glucose fatty acid oxidation cycle is the predominant regulator of the consumption of energetic substrates in the cell. Drug key enzymes (dichloroacetate, metformine, statins, and 2-tetradecylglycidic acid) could be used to favor an investigated pathway of energy metabolism.
Paper: PET Metabolic Biomarkers for Cancer. Etienne Croteau, et al. Biomark Cancer. 2016;8(Suppl 2):61-69. PMC5030827, F2
Pathway figure: Schematic of the main interactions of glucose fatty acid oxidation
